ModelSEED model template for mycobacteria. Each reaction is followed by the functional roles that bring it into a model.

Tetrangomycin <=> H2O + Tetrangulol (rxn04485; gapfilling)
Urdamycinone B + dTDP-beta-L-rhodinose <=> H+ + dTDP + 100-1 (rxn04494; gapfilling)
dTDP-D-olivose + 100-1 <=> H+ + dTDP + Urdamycin B (rxn14030; conditional)
dTDP-D-olivose + 104-2 + dTDP-beta-L-rhodinose <=> 2 H+ + 2 dTDP + 124-1 (rxn15634; gapfilling)
100-2 + dTDP-beta-L-rhodinose <=> H+ + dTDP + Urdamycin G (rxn04502; gapfilling)
dTDP-D-olivose + Urdamycin G <=> H+ + dTDP + Urdamycin A (rxn14253; conditional)
epsilon-Rhodomycinone + dTDP-beta-L-daunosamine <=> H+ + dTDP + Rhodomycin D (rxn04516; conditional)
Urdamycinone F <=> H2O + Aquayamycin (rxn04500; gapfilling)
Aquayamycin + dTDP-beta-L-rhodinose <=> H+ + dTDP + 100-2 (rxn04501; gapfilling)
S-Adenosyl-L-methionine + Aklanonic acid <=> S-Adenosyl-homocysteine + Aklanonic acid methyl ester (rxn04512; conditional)
Aklanonic acid methyl ester <=> Aklaviketone (rxn04513; conditional)
H+ + D 788-1 <=> CO2 + 13-Deoxycarminomycin (rxn04518; gapfilling)
dTDP-D-olivose + Urdamycinone F + 2 dTDP-beta-L-rhodinose <=> 3 H+ + 3 dTDP + Urdamycin F (rxn15635; gapfilling)
NADPH + O2 + H+ + Feudomycin A => H2O + NADP + (13S)-13-Dihydrodaunorubicin (rxn15636; gapfilling)
7,9,12-Octaketide intermediate 3 => H2O + Octaketide bicyclic intermediate (rxn16154; gapfilling)
NADPH + H+ + Octaketide bicyclic intermediate <=> NADP + (S)-Chiral alcohol (rxn16155; gapfilling)
(S)-Hemiketal => (S)-Chiral alcohol (rxn16156; gapfilling)
(S)-Hemiketal => H2O + (S)-DNPA (rxn16157; gapfilling)
O2 + FMNH2 + 5-Deoxodihydrokalafungin => H2O + FMN + 2 H+ + Dihydrokalafungin (rxn16163; gapfilling)
NADH + H+ + Dihydrokalafungin => NAD + Dihydrokalafungin dihydroquinone form (rxn16161; gapfilling)
O2 + FMNH2 + Dihydrokalafungin dihydroquinone form => H2O + FMN + DHK-OH (rxn16162; gapfilling)
7,9,12-Decaketide intermediate 3 <=> 12-Deoxynogalonic acid (rxn16166; gapfilling)
O2 + H+ + 12-Deoxynogalonic acid => H2O + Nogalonic acid (rxn16168; gapfilling)
S-Adenosyl-L-methionine + Nogalonic acid <=> S-Adenosyl-homocysteine + NAME (rxn07140; conditional)
NAME <=> Auraviketone (rxn07141; conditional)
7,9,12-Decaketide intermediate 6 <=> 12-Deoxyaklanonic acid (rxn16167; gapfilling)
epsilon-Rhodomycinone => epsilon-Rhodomycin T (rxn16177; gapfilling)
H2O + epsilon-Rhodomycin T <=> H+ + Methanol + 15-Demethoxy-epsilon-rhodomycin (rxn16178; gapfilling)
O2 + 2 GSH + H+ + 15-Demethoxy-epsilon-rhodomycin => H2O + CO2 + Oxidized glutathione + beta-Rhodomycin (rxn16179; gapfilling)
7,9,12-Decaketide intermediate 3 <=> UWM6 (rxn16181; gapfilling)
4 H+ + Rabelomycin => UWM6 (rxn16182; gapfilling)
11-Deoxylandomycinone => Rabelomycin (rxn16187; gapfilling)
11-Deoxylandomycinone => Landomycin H (rxn16188; gapfilling)
Landomycin H => 8-D-Olivosyl-landomycin (rxn16198; gapfilling)
8-D-Olivosyl-landomycin => Landomycin D (rxn16189; gapfilling)
Landomycin D => Landomycin E (rxn16190; gapfilling)
7,12-Decaketide intermediate 1 <=> Decaketide tricyclic intermediate (rxn16191; gapfilling)
9,14-Decaketide intermediate 1 => H+ + Tetracenomycin F2 + ACP (rxn16196; gapfilling)
Tetracenomycin F2 <=> H2O + Tetracenomycin F1 (rxn04531; gapfilling)
8-Demethyltetracenomycin C => Elloramycin A (rxn16197; gapfilling)
NADPH + H+ + Octaketide bicyclic intermediate <=> NADP + (R)-Chiral alcohol (rxn16158; gapfilling)
(R)-Hemiketal => (R)-Chiral alcohol (rxn16159; gapfilling)
(R)-Hemiketal <=> H2O + (R)-DNPA (rxn16160; gapfilling)
NAME <=> Nogalaviketone (rxn16169; gapfilling)
NADPH + H+ + Nogalaviketone <=> NADP + Nogalavinone (rxn16170; gapfilling)
Nogalavinone => 1-OH-Nogalamycinone (rxn16171; gapfilling)
UWM6 => H2O + 2,3-Dehydro-UWM6 (rxn16183; gapfilling)
2,3-Dehydro-UWM6 => 4 H+ + Dehydrorabelomycin (rxn16184; gapfilling)
L-Isoleucine + 2,3-Dehydro-UWM6 => H2O + CO2 + Jadomycin A (rxn16185; gapfilling)
dTDP-D-olivose + UWM6 => H+ + dTDP + C1'-C9-Glycosylated UWM6 (rxn16186; gapfilling)

The pathway above is Biosynthesis of type II polyketide products.